Causal activity model. Organism: Danio rerio.

1. activity of wfs1a [PMID 35325133]
   is causally upstream of or within otic vesicle development [PMID 35325133]
2. activity of wfs1a [PMID 35325133]
   is causally upstream of or within neural retina development [PMID 35325133]
3. activity of wfs1a [PMID 35325133]
   is causally upstream of or within response to unfolded protein [PMID 35325133]
4. activity of wfs1a [PMID 35325133]
   is causally upstream of or within visual behavior [PMID 35325133]
5. activity of wfs1b [PMID 35325133]
   is causally upstream of or within response to unfolded protein [PMID 35325133]
6. activity of wfs1b [PMID 35325133]
   is causally upstream of or within visual behavior [PMID 35325133]
7. activity of wfs1b [PMID 35325133]
   is causally upstream of or within cellular respiration [PMID 35325133]
8. activity of wfs1b [PMID 35325133]
   is causally upstream of or within optomotor response [PMID 35325133]

Gene products: wfs1a, wfs1b

Model: Visual behavior enabled by wfs1a and wfs1b Drer